# cyclin-dependent kinase
KEGG ortholog K07760
Symbol: CDK
EC: 2.7.11.22

[Functional classification]
* KEGG Orthology (KO) > Brite Hierarchies > Protein families: metabolism > Protein kinases
* Enzymes > 2. Transferases > 2.7  Transferring phosphorus-containing groups > 2.7.11  Protein-serine/threonine kinases > 2.7.11.22  cyclin-dependent kinase
* Protein kinases > Serine/threonine kinases: CMGC group > CDK family

[Genes in model organisms]
* Arabidopsis thaliana (thale cress): CDKB2;2, CDKB2;1, CDKB1;2, CDKB1;1
* Schizosaccharomyces pombe (fission yeast): csk1
* Oryza sativa japonica (Japanese rice): CDC2Os-3, CDKB1-1

[Cross-references]
* GO: 0004693
